MNXR131858: fucosylgalactoside 3-alpha-galactosyltransferase

Reaction: UDP + alpha-D-Galactosyl-1,3-alpha-L-fucosyl-1,2-beta-D-galactosyl-1,3-alpha-N-acetylglycosyl-Skp1 = UDP-alpha-D-galactose + alpha-L-Fucosyl-1,2-beta-D-galactosyl-1,3-alpha-N-acetylglycosyl-Skp1
Not balanced or not checked.
Compounds:
- UDP (MNXM1102128; chebi:58223), C9H11N2O12P2, charge -3, SMILES O=C1C=CN([C@@H]2O[C@H](COP(=O)([O-])OP(=O)([O-])[O-])[C@@H](O)[C@H]2O)C(=O)N1
- alpha-D-Galactosyl-1,3-alpha-L-fucosyl-1,2-beta-D-galactosyl-1,3-alpha-N-acetylglycosyl-Skp1 (MNXM166947; sabiorkM:28564)
- UDP-alpha-D-galactose (MNXM1104754; chebi:66914), C15H22N2O17P2, charge -2, SMILES O=C1C=CN([C@@H]2O[C@H](COP(=O)([O-])OP(=O)([O-])O[C@H]3O[C@H](CO)[C@H](O)[C@H](O)[C@H]3O)[C@@H](O)[C@H]2O)C(=O)N1
- alpha-L-Fucosyl-1,2-beta-D-galactosyl-1,3-alpha-N-acetylglycosyl-Skp1 (MNXM166967; sabiorkM:28565)
EC numbers: 2.4.1.37 (fucosylgalactoside 3-alpha-galactosyltransferase)

The same reaction in each source database:
- SABIO-RK 13223: UDP-D-galactose + alpha-L-Fucosyl-1,2-beta-D-galactosyl-1,3-alpha-N-acetylglycosyl-Skp1 = UDP + alpha-D-Galactosyl-1,3-alpha-L-fucosyl-1,2-beta-D-galactosyl-1,3-alpha-N-acetylglycosyl-Skp1
